New Insights into LINC00346 and its Role in Disease
New Insights into LINC00346 and its Role in Disease. Juan Lu, et al. Front Cell Dev Biol. 2021;9:819785. PMC8794746, F2

Mechanisms of LINC00346 in glioma. LINC00346 upregulates SZRD1 levels by sponging miR-128-3p in glioma. LINC00346 modulates cell proliferation and apoptosis by regulating miR-128-3p/SZRD1. LINC00346 also functions as a ceRNA of miR-340-5p to reduce the expression level of ROCK1 in glioma. The expression level of LINC00346 is positively regulated by ankyrin repeat and KH domain-containing protein 1 (ANKHD1). Angiogenesis associated with glioma-associated endothelial cells (GECs) is facilitated by the ANKHD1/LINC00346/znf655 pathway.

Possible Homo sapiens genes, matched automatically to the figure's text: SZRD1, ANKHD1, ZNF655
